Pathway figure: Insights into the Roles of Gut Microbes in Obesity.
Paper: Insights into the Roles of Gut Microbes in Obesity. Yolanda Sanz, et al. Interdiscip Perspect Infect Dis. 2008;2008:829101. PMC2648620, Figure 2
Text mining of the figure suggests these Homo sapiens genes: TIRAP, MYD88, TOLLIP, JUN, STAT3, CCL2, IL1B

Caption: Schematic diagram of signaling pathways triggered by bacterial components, saturated fatty acids, and adipokines in epithelial and innate immune cells leading to either activation or negative regulation of proinflammatory pathways related to obesity and insulin resistance. (1) Lipopolysaccharide (LPS) from Gram-negative bacteria and saturated fatty acids (SFAs) is recognized by toll-like receptor (TLR) 4 activating proinflammatory pathways involving the MyD88 (myeloid differentiation primary-response protein 88)-dependent and -independent pathways that may lead to activation of nuclear factor (NF)-κB and activator protein-1 (AP-1) with production of pro-inflammatory cytokines. (2) Peptidoglycan (PGL) and lipoteichoic acid from Gram-positive bacteria are recognized by TLR-2 triggering the activation of the MyD88-dependent pathway. (3) Commensal bacteria and some probiotics may suppress activation of NF-κB cascade by (i) promotion of nuclear export of NF-κB subunit relA in complex with PPAR-γ; (ii) inhibition of IκB ubiquitination and degradation, (iii) induction of anti-inflammatory (IL10) cytokine production. (4) Leptin interacts with its receptors (OBR) activating the signal transducer and activator of transcription (STAT), and induces production of CCL2, proinflammatory cytokines, and reactive oxygen species (ROS) causing endoplasmic reticulum (ER) stress.
